Txk (MGI:MGI:102960)
Organism: Mus musculus
Type: Gene Ontology causal activity model

Annotated activities:
- Txk acts causally upstream of or within interleukin-4 production (occurs in spleen) [genetic interaction: PMID 18292523]
- Txk acts causally upstream of or within type II interferon production (occurs in spleen) [genetic interaction: PMID 18292523]
- Txk acts causally upstream of or within NK T cell differentiation (occurs in thymus) [genetic interaction: PMID 18292523]